Reactions of a pathway with the enzymes measured for them
1. Cl- + H+ + L-Tryptophan + O2 + FADH2 <-> 2 H2O + FAD + 7-Chloro-L-tryptophan
   tryptophan 7-halogenase (EC 1.14.19.9): Pseudomonas fluorescens prnA (P95480)
2. S-Adenosyl-L-methionine + 3'-Demethylstaurosporine <-> S-Adenosyl-L-homocysteine + Staurosporine

Pathway: Staurosporine biosynthesis (SABIO-RK).